Ortholog: FMN reductase
KEGG ortholog K00299
Symbol: ssuE, msuE
EC: 1.5.1.38

Reactions catalysed
Reduced FMN + NADP+ <=> FMN + NADPH + H+ (R05706)
Alkanesulfonate + Reduced FMN + Oxygen <=> Aldehyde + FMN + Sulfite + H2O (R07210)
Methanesulfonic acid + Reduced FMN + Oxygen <=> FMN + Sulfite + H2O + Formaldehyde (R10206)

Pathways
Riboflavin metabolism (map00740)
Sulfur metabolism (map00920)
Metabolic pathways (map01100)
Microbial metabolism in diverse environments (map01120)

Functional classification
Enzymes > 1. Oxidoreductases > 1.5  Acting on the CH-NH group of donors > 1.5.1  With NAD+ or NADP+ as acceptor > 1.5.1.38  FMN reductase (NADPH)

Genes in model organisms
Escherichia coli K-12 MG1655: ssuE
Pseudomonas aeruginosa PAO1: msuE, PA3446

Cross-references
COG: COG0431
GO: 0052873

References
Eichhorn E et al. Characterization of a two-component alkanesulfonate monooxygenase from Escherichia coli. J Biol Chem 274:26639-46 (1999) doi:10.1074/jbc.274.38.26639
Kertesz MA et al. A novel reduced flavin mononucleotide-dependent methanesulfonate sulfonatase encoded by the sulfur-regulated msu operon of Pseudomonas aeruginosa. J Bacteriol 181:1464-73 (1999) doi:10.1128/JB.181.5.1464-1473.1999
